Organism: Haemophilus influenzae (strain 86-028NP)

Sub-pathway: XMP from xanthine
Step 1 of 1: Xanthine-guanine phosphoribosyltransferase 1, gene gpt1 (NTHI0796), UniProt Q4QMP2, EC 2.4.2.-, 2.4.2.22
  guanine + 5-phospho-alpha-D-ribose 1-diphosphate => GMP + diphosphate [RHEA:25424]
  xanthine + 5-phospho-alpha-D-ribose 1-diphosphate => XMP + diphosphate [RHEA:10800]
  hypoxanthine + 5-phospho-alpha-D-ribose 1-diphosphate => IMP + diphosphate [RHEA:17973]
  Cofactors: Mg(2+)
  Location: Cell inner membrane; Peripheral membrane protein
  Evidence for the pathway: by sequence model
Step 1 of 1: Xanthine-guanine phosphoribosyltransferase 2, gene gpt2 (NTHI0814), UniProt Q4QMM6, EC 2.4.2.-, 2.4.2.22
  guanine + 5-phospho-alpha-D-ribose 1-diphosphate => GMP + diphosphate [RHEA:25424]
  xanthine + 5-phospho-alpha-D-ribose 1-diphosphate => XMP + diphosphate [RHEA:10800]
  hypoxanthine + 5-phospho-alpha-D-ribose 1-diphosphate => IMP + diphosphate [RHEA:17973]
  Cofactors: Mg(2+)
  Location: Cell inner membrane; Peripheral membrane protein
  Evidence for the pathway: by sequence model

Pathway: XMP biosynthesis via salvage pathway (purine metabolism) in Haemophilus influenzae (strain 86-028NP).
